Reaction catalysed:
- Broad endopeptidase action on proteins including elastin, but rather limited hydrolysis of small-molecule substrates. Assays are conveniently made with hemoglobin, casein or Z-Phe-Arg-NHMec as substrate

Swiss-Prot proteins (8 in 8 organisms):
- Staphylococcus aureus: sspP (P81297)
- Staphylococcus aureus (strain COL): sspP (Q5HEL3)
- Staphylococcus aureus (strain MRSA252): sspP (Q6GFE8)
- Staphylococcus aureus (strain MSSA476): sspP (Q6G824)
- Staphylococcus aureus (strain MW2): sspP (Q8NVS9)
- Staphylococcus aureus (strain Mu50 / ATCC 700699): sspP (P65825)
- Staphylococcus aureus (strain N315): sspP (P65826)
- Staphylococcus aureus (strain NCTC 8325 / PS 47): sspP (Q2G2R8)

This is EC 3.4.22.48, staphopain.
Other names: staphylopain
Class: Hydrolases (EC 3.-.-.-) > Acting on peptide bonds (peptidases) (EC 3.4.-.-) > Cysteine endopeptidases (EC 3.4.22.-)
Comments:
- Known from species of Staphylococcus.
- Belongs to peptidase family C47.
